One subsystem of OptFlux repository model iAK692, a genome-scale metabolic model of an organism that the file does not name: 8 reactions and 8 genes.

1. SP0041, EC 2.3.3.1
   oxaloacetate + acetyl-CoA + H2O -> citrate + CoA + H+  (cytosol)
   Genes: SPLC1_S081920

2. SP0043, EC 4.2.1.3
   citrate <-> cis-aconitate + H2O  (cytosol)
   Genes: SPLC1_S520200

3. SP0044, EC 4.2.1.3
   cis-aconitate + H2O <-> isocitrate  (cytosol)
   Genes: SPLC1_S520200

4. SP0045, EC 1.1.1.42
   isocitrate + NADP+ -> NADPH + alpha-ketoglutarate + CO2 + H+  (cytosol)
   Genes: SPLC1_S040940

5. SP0042, EC 1.1.1.37
   oxaloacetate + NADH + H+ -> malate + NAD+  (cytosol)
   Genes: SPLC1_S532590

6. SP0046, EC 4.2.1.2
   malate <-> fumarate + H2O  (cytosol)
   Genes: SPLC1_S532400

7. SP0047, EC 1.3.99.1
   fumarate + FADH2 -> FAD + succinate  (cytosol)
   Genes: SPLC1_S500900

8. SP0048, EC 6.2.1.5
   succinate + CoA + ATP <-> succinyl-CoA + ADP + phosphate  (cytosol)
   Genes: SPLC1_S061030 and SPLC1_S061040

Subsystem: Tricarboxylic Acid Cycle (TCA cycle) / Citric Acid Cycle